Autophagy regulation in response to stress
Regulation Mechanisms and Signaling Pathways of Autophagy. Congcong He, et al. Annu Rev Genet. ;43:67-93. PMC2831538, Figure 3

Autophagy regulation in response to stress. (a) ER stress stimulates autophagy through the PERK-eIF2α pathway, the IRE1-JNK1 pathway and Ca2+ release. Activation of eIF2α by PERK may upregulate transcription of certain autophagy genes, such as ATG12. Phosphorylation and activation of eIF2α by two other eIF2α kinases, GCN2 and PKR, upon amino acid starvation and viral infection, respectively, are also depicted. (b) Autophagy induction by mechanisms sensing hypoxia or oxidative stress. JNK1, DAPk, and BNIP3 induce autophagy by disrupting the Bcl-2-Beclin 1 interaction and activating Beclin 1.

Automatic matches of the figure's words to Homo sapiens gene names (unchecked): EIF2A, ATG12, MTOR, TSC1, TSC2, BNIP3
